pathway: Chloroalkane and chloroalkene degradation

ModelSEED model template for archaea, version 6. Each reaction is followed by the functional roles that bring it into a model.

H2O + Dutch liquid <=> H+ + Cl- + 2-Chloroethanol (rxn03596; conditional)
H2O + Dichloromethane <=> Formaldehyde + 2 H+ + 2 Cl- (rxn00428; conditional)
H2O + trans-1,3-Dichloropropene <=> H+ + Cl- + trans-3-Chloro-2-propene-1-ol (rxn03668; conditional)
NAD + trans-3-Chloro-2-propene-1-ol <=> NADH + H+ + 3-Chloroallyl aldehyde (rxn14054; conditional)
H2O + cis-1,3-Dichloropropene <=> H+ + Cl- + cis-3-Chloro-2-propene-1-ol (rxn03669; conditional)
NAD + cis-3-Chloro-2-propene-1-ol <=> NADH + H+ + cis-3-Chloroallyl aldehyde (rxn14089; conditional)
H2O + trans-3-Chloroacrylic acid <=> H+ + Cl- + 3-Oxopropanoate (rxn06906; conditional)
H+ + 3-Oxopropanoate => CO2 + Acetaldehyde (rxn04782; conditional)
Acetaldehyde <=> H2O + Ethyne (rxn03681; conditional)
H2O + ATP + H+ + Ethyne + Reducedferredoxin => ADP + Phosphate + Ethylene + Oxidizedferredoxin (rxn06926; conditional)
NADH + O2 + H+ + Ethylene => H2O + NAD + Ethylene oxide (rxn03744; conditional)
NAD + CoA + Ethylene oxide <=> NADH + Acetyl-CoA + H+ (rxn03653; gapfilling)
H2O + cis-3-Chloroacrylic acid <=> H+ + Cl- + 3-Oxopropanoate (rxn06907; conditional)
Pyrroloquinoline-quinone + 2-Chloroethanol <=> PQQH2 + 2-Chloroethanal (rxn03597; conditional)
H2O + NAD + 2-Chloroethanal <=> NADH + 2 H+ + Chloroacetic acid (rxn03598; conditional)
H2O + Ethylene oxide <=> 1,2-Ethanediol (rxn04074; conditional)